MNXR197384: 4-bromophenol, NADPH:oxygen oxidoreductase (RH-hydroxylating or -epoxidizing)

Reaction: 4-Bromophenol-2,3-epoxide (MNXM1370792) + NADP(+) (MNXM5) + H2O (WATER) = H(+) (MNXM1) + 4-bromophenol (MNXM6869) + O2 (MNXM735438) + NADPH (MNXM738702)
Mass and charge balanced.
Compounds:
- 4-Bromophenol-2,3-epoxide (MNXM1370792; seedM:cpd10542), C6H5BrO2, charge 0, SMILES O=C1CC=C(Br)C2OC12
- NADP(+) (MNXM5; chebi:58349), C21H25N7O17P3, charge -3, SMILES NC(=O)C1=CC=C[N+]([C@@H]2O[C@H](COP(=O)([O-])OP(=O)([O-])OC[C@H]3O[C@@H](N4C=NC5=C4N=CN=C5N)[C@H](OP(=O)([O-])[O-])[C@@H]3O)[C@@H](O)[C@H]2O)=C1
- H2O (WATER; mnx:WATER), H2O, charge 0, SMILES [H]O[H]
- H(+) (MNXM1; mnx:PROTON), H, charge 1, SMILES [H+]
- 4-bromophenol (MNXM6869; chebi:47248), C6H5BrO, charge 0, SMILES OC1=CC=C(Br)C=C1
- O2 (MNXM735438; chebi:15379), O2, charge 0, SMILES O=O
- NADPH (MNXM738702; chebi:57783), C21H26N7O17P3, charge -4, SMILES NC(=O)C1=CN([C@@H]2O[C@H](COP(=O)([O-])OP(=O)([O-])OC[C@H]3O[C@@H](N4C=NC5=C4N=CN=C5N)[C@H](OP(=O)([O-])[O-])[C@@H]3O)[C@@H](O)[C@H]2O)C=CC1
EC numbers: 1.14.14.1 (unspecific monooxygenase)

The same reaction in each source database:
- ModelSEED rxn04878 (4-bromophenol, NADPH:oxygen oxidoreductase (RH-hydroxylating or -epoxidizing); -epoxidizing); 4-Bromophenol, NADPH:oxygen oxidoreductase (RH-hydroxylating or; R07075): NADPH + O2 + 4-Bromophenol = H2O + NADP + 4-Bromophenol-2,3-epoxide
